Pathway: gluconeogenesis
Organism: Geotalea daltonii (strain DSM 22248 / JCM 15807 / FRC-32) (Geobacter daltonii)

Class: Carbohydrate biosynthesis

Member: Glucose-6-phosphate isomerase, gene pgi (Geob_1498), UniProt B9M5A2, EC 5.3.1.9
  alpha-D-glucose 6-phosphate = beta-D-fructose 6-phosphate [RHEA:11816]
  Location: Cytoplasm
  Evidence for the pathway: by sequence model
